Curated chemical-gene interactions, Comparative Toxicogenomics Database
Organism: organism not stated

The compound results in increased expression of:
- CYP1A1 (PMID 16968971)

Interactions in context:
- the compound binds to and results in increased activity of AHR protein (PMID 19539049)

Compound: benzo(k)fluoranthene (MeSH C022921)
